TAS1R3: pathway-derived functional interactions
Reactome functional interaction network. Organism: Homo sapiens.

TAS1R3 is functionally linked, without direction, to [same complex, shared input] GNAI1, GNAI2, GNAI3, GNAT3, GNB1, GNG2.
TAS1R3 is functionally linked, without direction, to [same complex] GNB3, GNG13, TAS1R1, TAS1R2.
TAS1R3 is inhibited by (-) [inhibition] GPSM1, GPSM3.